Automatic matches of the figure's words to Homo sapiens gene names (unchecked): PTEN, CCND1, GSK3B, BAD, PDK1, TSC1, TSC2, MTOR, RICTOR

Caption: Mechanism of ERK/MPK signaling pathway [88]
Paper: Induced Pluripotent Stem Cells in Birds: Opportunities and Challenges for Science and Agriculture. Nousheen Zahoor, et al. Vet Sci. 2024 Dec;11(12). PMC11680093, F6
Pathway figure: Induced Pluripotent Stem Cells in Birds: Opportunities and Challenges for Science and Agriculture
